CWF19L2: innate immunity interactions
Curated in InnateDB. Organism: Homo sapiens.

APP physically associates with CWF19L2 (physical association). protein array, PMID 21832049